Dock3-Elmo-RhoG complex
Organism: Mus musculus
Source: CORUM 5.0

Subunits:
Dock3
Elmo1
Rhog